A logical model (Homo sapiens)

- _beta_-catenin_phosphorylated_CELL: level 1 if sa185 = 1 and sa997 = 1; otherwise 0
   inputs: _beta_-catenin_CELL (sa185) (activates), CK1 (activates)
   CCK2R_CK-1_Beta-catenin PMID: 18515095 cell type: IMGE-5 cells PAK1 stimulates phosphorylation at those residues which are important for nuclear localization of beta catenin
- _beta_-catenin_phosphorylated_phosphorylated_phosphorylated_phosphorylated: level 1 if sa635 = 1 and sa199 = 1; otherwise 0
   inputs: _beta_-catenin_phosphorylated_CELL (activates), GSK3_beta_ (activates)
   PMID: 18515095
- _beta_-catenin_phosphorylated_NUCLEUS: level 1 if sa635 = 1 and sa139 = 1; otherwise 0
   inputs: _beta_-catenin_phosphorylated_CELL (activates), PAK1_phosphorylated (activates)
   Gastrin_PAK1_Beta-catenin PMID: 18515095 cell type:IMGE-5 cells PAK1 associates with beta catenin and mediates its nuclear translocation. PMID: 20637111 cell type: AGS-E
- PLC_beta: level 1 if csa77 = 1; otherwise 0
   inputs: G_alpha_ _q complex_complex (activates)
   CCK2R_PLC-beta PMID: 10930542 Cell type: Beta TC3, Rin 1027-B2, INR1-G9 PMID: 9084447 cell type: COS7 PMID: 16754659 CCK1R_Galphaq_PLC-beta PMID: 9038886 Cell type: Rat pancreatic acinar cells. Galphaq/Galpha11_PLC-beta PMID: 1309799 Cell type: Transfected COS-7.
- PKC_epsilon__CELL (sa640): level 1 if sa27 = 1; otherwise 0
   inputs: PKC_epsilon__CELL (sa27) (activates)
   CCK2R_PKC-epsilon PMID: 9230117 cell type: AR42J CCK2R_PKC-epsilon PMID: 12058027 cell type: AGSB CCK1R_PKC-epsilon PMID: 15117677 Cell type: Rat pancreatic acinar cells.
- PKC_beta__CELL (sa641): level 1 if sa39 = 1; otherwise 0
   inputs: PKC_beta__CELL (sa39) (activates)
   CCK2R_PLCgamma1_PKC-beta PMID: 7487955 cell type:rat colonic epithelial cells
- PKC_theta_: level 1 if sa5 = 1; otherwise 0
   inputs: Novel_br_ PKC (activates)
- PKC_theta__phosphorylated: level 1 if sa642 = 1 and sa25 = 0; otherwise 0
   inputs: PKC_theta_ (activates), PKC_alpha__phosphorylated (inhibits)
   CCK2R_PKC-theta PMID: 22786615 cell type: Gastrointestinal stromal tumours CCK1R_PKC-theta PMID: 21810446 Cell type: Rat pancreatic acinar cells. CCK1R_PKC-alpha_PKC-theta PMID: 12431789 Cell type: Rat pancreatic acinar cells. PKC-alpha activation inhbits PKC-theta tyrosine phosphorylation.
- RAF1_phosphorylated_phosphorylated_phosphorylated_phosphorylated_phosphorylated: level 1 if sa680 = 1 and sa677 = 1 or sa680 = 1 and sa678 = 1; otherwise 0
   inputs: RAF1_phosphorylated_phosphorylated_phosphorylated (activates), SRC_phosphorylated_phosphorylated (activates), PAK (activates)
   c-Src_cRaf-1 phosphorylation PMID: 11376654 PMID: 12551923 PAK1 phosphorylates c-Raf1 at S338 and cooperates with Src recruitment to regulate activation of Raf1. PAK_cRaf-1 phosphorylation PMID: 11376654 PMID: 12551923 PAK1 phosphorylates Raf at S338 and cooperates with Src recruitment to regulate activation of Raf1.
- RAF1_phosphorylated_phosphorylated_phosphorylated: level 1 if sa685 = 1 and sa683 = 1; otherwise 0
   inputs: RAF1_phosphorylated_phosphorylated (activates), CNKSR1 (activates)
   c-Raf1 activation PMID: 11237210
- RAF1_phosphorylated: level 1 if csa60 = 1 and csa78 = 1; otherwise 0
   inputs: c-RAF/14-3-3 complex_complex (activates), HRAS-GTP_complex (activates)
   c-Raf-1 activation PMID: 9069260 PMID: 11237210
- RAF1_phosphorylated_phosphorylated: level 1 if sa684 = 1 and sa693 = 1; otherwise 0
   inputs: RAF1_phosphorylated (activates), 14-3-3_br_beta_ / _alpha_ (activates)
   c-Raf1 activation PMID: 11237210 PMID: 9069260
- RAF1_phosphorylated_phosphorylated_phosphorylated_phosphorylated_phosphorylated_phosphorylated_phosphorylated_phosphorylated: level 1 if sa245 = 1 or sa679 = 1 and sa682 = 1; otherwise 0
   inputs: c-RAF / RAF1_CELL (sa245) (activates), RAF1_phosphorylated_phosphorylated_phosphorylated_phosphorylated_phosphorylated (activates), S/T kinase(s)_unknown (activates)
   Gastrin_Raf-1 PMID: 7794806 Rat-1 fibroblast gastrin activates Raf-1 kinase and MAPK independent of PKC c-Raf1 activation PMID: 11237210 PMID: 15153424
- RAF1_phosphorylated_phosphorylated_phosphorylated_phosphorylated_phosphorylated_phosphorylated_phosphorylated_phosphorylated_phosphorylated: level 1 if sa686 = 1 and csa21 = 1; otherwise 0
   inputs: RAF1_phosphorylated_phosphorylated_phosphorylated_phosphorylated_phosphorylated_phosphorylated_phosphorylated_phosphorylated (activates), AKT1-PIP3_complex_CELL (csa21) (activates)
   c-Raf1 activation PMID: 11237210 PMID: 10576742 Phosphorylation of c-Raf-1 at S259 by AKT makes c-Raf-1 inactive.
- 14-3-3_br_beta_ / _alpha_: level 1 if csa60 = 1 and csa78 = 1; otherwise 0
   inputs: c-RAF/14-3-3 complex_complex (activates), HRAS-GTP_complex (activates)
   c-Raf-1 activation PMID: 9069260 PMID: 11237210
- MMP7_rna: level 1 if sa197 = 1 or sa637 = 1 or sa338 = 1; otherwise 0
   inputs: SNAI1_phosphorylated (activates), _beta_-catenin_phosphorylated_NUCLEUS (activates), JUN_phosphorylated_phosphorylated (activates)
   CCK2R_beta-catenin/SNAIL_MMP-7 PMID: 20637111 cell type: AGS-E Increase in snail expression and beta catenin nuclear translocation collectively mediate migratory response by gastrin CCK2R_c-Jun_MMP-7 cell type:AGS-E PMID: 20150185 Gastrin induces MMP-7 transcriptional activity by MLK-3, JNK1 and c-Jun pathway
- MMP9_rna: level 1 if csa34 = 1 and sa925 = 0; otherwise 0
   inputs: AP1 (FOS+JUN)_complex (activates), MEN1_NUCLEUS (sa925) (inhibits)
   CCK2R_AP-1_MMP-9 PMID: 11971760 cell type: AGS-G
- CCND1_rna: level 1 if (csa35 = 1 or sa139 = 1 or sa332 = 1) and sa442 = 0; otherwise 0
   inputs: _beta_-catenin/TCF-4_complex (activates), ICER (inhibits), PAK1_phosphorylated (activates), CREB1_phosphorylated (activates)
   CCK2R_Cyclin D1 PMID:15116100 cell type:AGS-E Gastrin mediated CyclinD1 transcription is via Beta-catenin/TCF4 and CREB pathways. CCK2R_Beta-catenin/TCF4_Cyclin D1 PMID: 17167838 cell type:Colo320WT Gastrin activates beta catenin/TCF-4 signalling cyclin D1 overexpression CCK2R_ICER_Cyclin D1 PMID: 17185632 cell type: AR42J PMID: 18515095
- MYC_rna: level 1 if csa35 = 1; otherwise 0
   inputs: _beta_-catenin/TCF-4_complex (activates)
   Gastrin_Beta-catenin/TCF4 PMID: 17167838 cell type:Colo320WT Gastrin activates beta catenin/TCF-4 signalling and c-Myc overexpression PMID: 18515095
- HDC_rna: level 1 if (sa346 = 1 or sa916 = 1 or sa918 = 1 or sa917 = 1) and sa919 = 0; otherwise 0
   inputs: SP1_phosphorylated (activates), GAS-REBP1 (activates), GAS-REBP3 (activates), GAS-REBP2 (activates), KLF4 (inhibits)
   CCK2R_GAS-REBPs_HDC PMID: 8928792,PMID: 8662934,PMID: 9142914,PMID: 9341140,PMID: 10409643PMID: 12372397 cell type: AGS-B Gastrin stimulates HDC expression via PKC mediated MAPK and AP-1 pathway. KLF4_HDC and SP1_HDC PMID: 14670968,PMID: 12372397 cell type: AGS-E KLF4 inhibits HDC promoter activity by competing with Sp1 at the upstream GC box
- COX2_rna: level 1 if csa34 = 1 or sa354 = 1; otherwise 0
   inputs: AP1 (FOS+JUN)_complex (activates), MEF2 (activates)
   CCK2R_MEF2_COX-2 PMID: 12239223 cell type: RIE CCK2R_COX-2 PMID: 12674216 cell type: KATO-III CCK2R_AP1_COX-2 PMID: 18395088 cell type: AGS-E
- IL8_rna: level 1 if csa33 = 1; otherwise 0
   inputs: NFKB1/RELA heterodimer_complex (activates)
   CCK2R_NFkB_IL-8 PMID: 18395088 cell type: AGS-E Gastrin regulates IL-8 gene transcription through NFkB.
- HuR: level 1 if sa724 = 1; otherwise 0
   inputs: HuR_rna (activates)
   CCK2R_p38MAPK_HuR PMID: 18395088 cell type: AGS-E
- HuR_rna: level 1 if sa227 = 1; otherwise 0
   inputs: p38MAPK_phosphorylated_phosphorylated (activates)
   CCK2R_p38MAPK_HuR PMID: 18395088 cell type: AGS-E
- COX2: level 1 if csa61 = 1; otherwise 0
   inputs: HuR-COX2_complex (activates)
   PMID: 18395088
- HuR_phosphorylated_phosphorylated: level 1 if sa723 = 1 and sa725 = 1; otherwise 0
   inputs: HuR (activates), PKC_alpha__CELL (sa725) (activates)
   PMID: 18395088 PMID: 17392515
- IL8: level 1 if csa62 = 1; otherwise 0
   inputs: HuR-IL8_complex (activates)
   PMID: 18395088
- NR4A1_rna: level 1 if sa738 = 0; otherwise 0
   inputs: HDAC7 (inhibits)
   CCK2R_HDAC7_Nurr77 PMID: 17962809 Cell Type: AGSB Active PKD2 phosphorylates HDAC7 at Ser181, this makes translocation of HDAC7 from nucleus to cytoplasm and derepression of HDAC7 target genes such as Nurr77.
- PRKD2_phosphorylated_phosphorylated_phosphorylated: level 1 if sa25 = 1 or sa3 = 1 or sa640 = 1; otherwise 0
   inputs: PKC_alpha__phosphorylated (activates), PKC_eta__CELL (sa3) (activates), PKC_epsilon__CELL (sa640) (activates)
   CCK2R_PKC_PKD2 PMID: 12058027 (AGS-cells) PKC-alpha, PKC-epsilon and PKC-eta activate PKD2 in response to gastrin. PMID: 11062248 (AGS-cells) Gatrin activates PKD2 via PKC and ser876 phopshorylation of PKD2 is important.
- PRKD2_phosphorylated_phosphorylated_phosphorylated_phosphorylated: level 1 if sa735 = 1 and sa737 = 1; otherwise 0
   inputs: PRKD2_phosphorylated_phosphorylated_phosphorylated (activates), CK1_delta_/_epsilon_ (activates)
   CCK2R_PKD2 PMID: 17962809 Cell Type: AGSB Phosphorylation at Ser244 is important for its nuclear accumulation.This phosphorylation and accumulation is triggered by CK-1
- HDAC7_phosphorylated: level 1 if sa738 = 1 and sa736 = 1; otherwise 0
   inputs: HDAC7 (activates), PRKD2_phosphorylated_phosphorylated_phosphorylated_phosphorylated (activates)
   Gastrin_PKD2_HDAC7 PMID: 17962809 Cell Type: AGSB Active PKD2 phosphorylates HDAC7 at Ser181, this makes translocation of HDAC7 from nucleus to cytoplasm
- CXCL1_rna: level 1 if csa33 = 1; otherwise 0
   inputs: NFKB1/RELA heterodimer_complex (activates)
   CCK2R_NFkB_CINC-1 PMID: 11518686 cell type:RGaR9
- SRF_phosphorylated_NUCLEUS (sa746): level 1 if sa329 = 1; otherwise 0
   inputs: RSK1/2_phosphorylated_phosphorylated_phosphorylated_phosphorylated_phosphorylated_phosphorylated (activates)
   CCK2R_SRF PMID: 12239223 cell type: RIE PMID: 7697796
- SRF_phosphorylated_NUCLEUS (sa747): level 1 if sa746 = 1; otherwise 0
   inputs: SRF_phosphorylated_NUCLEUS (sa746) (activates)
   PMID: 7697796
- ATF2_phosphorylated_phosphorylated_CELL: level 1 if sa222 = 1 or sa227 = 1; otherwise 0
   inputs: MAPK8-10_phosphorylated_phosphorylated (activates), p38MAPK_phosphorylated_phosphorylated (activates)
   CCK2R_JNK/p38MAPK_ATF2 PMID: 12239223 cell type: RIE
- JUN_rna: level 1 if csa36 = 1; otherwise 0
   inputs: JUN+ATF2 _complex (activates)
   CCK2R_AP-1_c-Jun PMID: 12239223 cell type: RIE
- GCG_rna: level 1 if sa336 = 1; otherwise 0
   inputs: EGR1_phosphorylated (activates)
   CCK2R_EGR-1_Glucagon PMID: 15611055 cell type: InR1G9 Gastrin stimulates transactivation of gucagon promoter by egr1 via MAPK pathway.
- ACAT1_rna: level 1 if sa326 = 1; otherwise 0
   inputs: MAPK1/3_phosphorylated_phosphorylated_NUCLEUS (activates)
   CCK2R_ERK1/2_ACAT PMID: 19502590 cell type: NIH-3T3
- CETP: level 1 if sa762 = 1; otherwise 0
   inputs: ACAT1_rna (activates)
   CCK2R_ACAT_CE PMID: 19502590 cell type: NIH-3T3
- Cell growth_br_ and proliferation_phenotype: level 1 if sa764 = 1 or sa710 = 1; otherwise 0
   inputs: CETP (activates), CCND1_rna (activates)
- Inflammatory_br_ response_phenotype: level 1 if sa390 = 1 or sa728 = 1 or sa726 = 1; otherwise 0
   inputs: PAI2_rna (activates), IL8 (activates), COX2 (activates)
- CCK1R_CELL (sa775): level 1 if csa40 = 1; otherwise 0
   inputs: CCK1R (active)_complex (activates)
- PPAR_gamma__phosphorylated: level 1 if sa217 = 1; otherwise 0
   inputs: MAPK1/3_phosphorylated_phosphorylated_CELL (activates)
   CCK2R_ERK1/2_PPAR-gamma1 PMID: 16574647 cell type: DLD-1 Gastrin stimulate phosphorylation of PPAR-gamma at ser84 and further proteosomal degradation via ERK1/2 and EGFR transactivation. PPARgamma has growth suppressor activity and its degradation increases gastrin stimulated growth function.
- ODC1: level 1 if sa167 = 1; otherwise 0
   inputs: EIF4E (activates)
   CCK2R_4E-BP_ODC PMID: 9619831 cell type: AR42J Gastrin leads to phosphorylation of EIF-4BP and activate EIF-4E which is also involved in increased expression of ODC at translational level. ODC seems to be target of EIF-4E. Experiment supported by rapamycin inhibition.
- MOB1_rna: level 1 if csa33 = 1; otherwise 0
   inputs: NFKB1/RELA heterodimer_complex (activates)
   CCK1R_NF-kB_MOB-1 PMID: 10666030 Cell type: Male Wistar rats Supraphysiological levels of CCK PMID: 10409110 cell type: Rat pancreatic acinar cells
- CALCA_rna: level 1 if csa33 = 1; otherwise 0
   inputs: NFKB1/RELA heterodimer_complex (activates)
   CCK1R_NF-kB_KC PMID: 20671197 Cell type: Mouse pancreatic acinar cells
- CXCL2_rna: level 1 if csa33 = 1 or csa34 = 1; otherwise 0
   inputs: NFKB1/RELA heterodimer_complex (activates), AP1 (FOS+JUN)_complex (activates)
   CCK1R_NFkB_MIP-2 PMID: 20671197 Cell type: Mouse pancreatic acinar cells.
- TAC1_rna: level 1 if csa33 = 1 or csa34 = 1; otherwise 0
   inputs: NFKB1/RELA heterodimer_complex (activates), AP1 (FOS+JUN)_complex (activates)
   PMID: 20007404
- TACR1_rna: level 1 if csa33 = 1 or csa34 = 1; otherwise 0
   inputs: NFKB1/RELA heterodimer_complex (activates), AP1 (FOS+JUN)_complex (activates)
   PMID: 20007404
- RYR1/2/3: level 1 if (sa632 = 1 or sa2 = 1 or sa845 = 1 or sa846 = 1) and sa828 = 0; otherwise 0
   inputs: cADPR_simple_molecule (activates), AA_simple_molecule (inhibits), Ca^_2+_endsuper__ion (activates), Caffeine_drug (activates), FK506_drug (activates)
   CCK1R_AA_CICR PMID: 11279177 Cell type: Pancreatic acinar cells from mouse. Caffeine_RyR PMID: 2008014, 10590314 Cell type: Pancreatic acinar cells from rat. cADPR_RyR AND Ca2+_RyR (CICR) PMID: 21786193 FK506 - RyR PMID: 16786171 Cell type: Rat pancreatic acinar cells.
- IRS1_phosphorylated_CELL (sa819): level 1 if sa154 = 1; otherwise 0
   inputs: IRS1_phosphorylated_CELL (sa154) (activates)
- TRAF6: level 1 if sa22 = 1; otherwise 0
   inputs: CCK2R_phosphorylated_phosphorylated_phosphorylated_phosphorylated_phosphorylated_phosphorylated_phosphorylated_phosphorylated_phosphorylated_phosphorylated_phosphorylated_phosphorylated_CELL (sa22) (activates)
- FOS_rna: level 1 if (sa747 = 1 or sa332 = 1 or sa334 = 1 or sa921 = 1 or sa133 = 1) and sa442 = 0; otherwise 0
   inputs: SRF_phosphorylated_NUCLEUS (sa747) (activates), CREB1_phosphorylated (activates), ICER (inhibits), ELK1_phosphorylated (activates), SAP1 (activates), RHOA-GTP (activates)
   CCK2R_MAPK_c-Fos PMID: 10362639 cell type: AR42J CCK2R_ELK-1/Sap1a/RhoA_c-Fos PMID: 9950815 cell type: AR42J Gastrin induced transcriptional activity of Sap1a and ELK-1 via PKC and MAPK.Gastrin activates c-Fos SRE by two mechanism, one by activation of Sap1a and Elk-1 which binds to SRE and other via RhoA which binds to CArG box of SRE. CCK2R_ELK-1_c-Fos PMID: 12239223 cell type: RIE CCK2R_ICER_c-Fos PMID: 17185632 cell type: AR42J
- MCL1_rna: level 1 if sa747 = 1 or sa334 = 1; otherwise 0
   inputs: SRF_phosphorylated_NUCLEUS (sa747) (activates), ELK1_phosphorylated (activates)
   CCK2R_ERK1/2_Mcl-1 PMID: 18719002 cell type: AGS-G PMID: 9880563
- PLA2_phosphorylated_phosphorylated_CELL (sa825): level 1 if sa22 = 1; otherwise 0
   inputs: CCK2R_phosphorylated_phosphorylated_phosphorylated_phosphorylated_phosphorylated_phosphorylated_phosphorylated_phosphorylated_phosphorylated_phosphorylated_phosphorylated_phosphorylated_CELL (sa22) (activates)
   CCK2R_PLA2 PMID: 9462714 cell type: AR42J PMID: 10080535
- PLA2_phosphorylated_phosphorylated_CELL (sa827): level 1 if sa825 = 1 and csa63 = 1; otherwise 0
   inputs: PLA2_phosphorylated_phosphorylated_CELL (sa825) (activates), G_beta_gamma__complex (activates)
   CCK2R_PLA2 transport PMID: 9462714 cell type: AR42J PMID: 10080535 CCK1R_Gb_PLA2 PMID: 8760101 PMID: 7540841 PMID: 7573455 PMID: 10441493 Cell type: Pancreatic acinar cells from rat and mouse
- AA_simple_molecule: level 1 if sa998 = 1 and sa827 = 1; otherwise 0
   inputs: Phospholipid_simple_molecule (activates), PLA2_phosphorylated_phosphorylated_CELL (sa827) (activates)
   CCK2R_PLA2_AA PMID: 9462714 cell type: AR42J PMID: 10080535 CCK1R_Gb_PLA2 PMID: 8760101 PMID: 7540841 PMID: 7573455 PMID: 10441493 Cell type: Pancreatic acinar cells from rat and mouse.
- PKA-C_alpha_/_beta_/_gamma__CELL: level 1 if csa65 = 1 or csa66 = 1; otherwise 0
   inputs: PKA Holoenzyme I_complex (activates), PKA Holoenzyme II_complex (activates)
- cAMP_simple_molecule_CELL (sa836): level 1 if sa472 = 1; otherwise 0
   inputs: cAMP_simple_molecule_CELL (sa472) (activates)
- cAMP_simple_molecule_CELL (sa840): level 1 if sa472 = 1; otherwise 0
   inputs: cAMP_simple_molecule_CELL (sa472) (activates)
- PKA-C_alpha_/_beta_/_gamma__NUCLEUS: level 1 if sa835 = 1; otherwise 0
   inputs: PKA-C_alpha_/_beta_/_gamma__CELL (activates)
   CCK1R_PKA-C-cytoplasm_PKA-C-nucleus PMID: 7935349 Cell type: Wistar rat thyroid follicular cells.
- BCL2L1_Mitochondria: level 1 if sa138 = 1 or sa897 = 1; otherwise 0
   inputs: ROCK1_phosphorylated_phosphorylated (activates), BCL2L1_CELL (activates)
   gastrin_Rho_ROCK_Bcl-xl PMID: 17936584 cell type:IMGE-5 Gamide and Ggly regulate the expression of Bcl-2-like proteins through a Rho-/ROCK-dependent pathway
- MCL1: level 1 if sa823 = 1; otherwise 0
   inputs: MCL1_rna (activates)
- Caspase-3: level 1 if sa142 = 1 and sa862 = 1; otherwise 0
   inputs: Pro-caspase-3 (activates), Cytochrome C_simple_molecule (activates)
   CCK2R_Caspase PMID: 18565785 PMID: 17936584 cell type:IMGE-5
- Cytochrome C_simple_molecule: level 1 if (sa143 = 1 or csa74 = 1 or csa69 = 1) and sa145 = 0 and sa897 = 0; otherwise 0
   inputs: BCL2_CELL (inhibits), BCL2L1_CELL (inhibits), BAX (activates), BAD/BCL2L1_br_heterodimer_complex_Mitochondria (csa74) (activates), BAD/BCL2_br_heterodimer_complex_Mitochondria (csa69) (activates)
   Gastrin apoptosis PMID: 18565785 PMID: 17936584 cell type:IMGE-5 PMID: 15351698 cell type: AR42J Mcl-1 PMID: 15474972 PMID: 18719002
- CLU: level 1 if sa924 = 1; otherwise 0
   inputs: CLU_rna (activates)
   CCK2R_AP-1_Clu PMID: 21995960 cell type: AR42J
- Anti-apoptosis_phenotype: level 1 if sa867 = 1 or sa952 = 1 and sa935 = 0 or sa951 = 1 and sa935 = 0; otherwise 0
   inputs: CLU (activates), BIRC3_gene (activates), IEX1 (inhibits), BIRC2_gene (activates)
   CCK2R_IEX-1_antiapoptosis PMID: 17704804 cell type: Colo320 Proapoptotic effect of G17 on human colon cancer cells expressing the wild-type CCK2 receptor is mediated by IEX-1, which modulates NF-kappaB-dependent antiapoptotic protection and thereby exerts tumor-suppressive potential. CCK2R_IEX-1_antiapoptosis PMID: 17704804 cell type: Colo320 Proapoptotic effect of G17 on human colon cancer cells expressing the wild-type CCK2 receptor is mediated by IEX-1, which modulates NF-kappaB-dependent antiapoptotic protection and thereby exerts tumor-suppressive potential.
- MAPKAP-K2_phosphorylated_phosphorylated_phosphorylated: level 1 if sa227 = 1; otherwise 0
   inputs: p38MAPK_phosphorylated_phosphorylated (activates)
   CCK1R_p38MAPK_MAPKAP-K2 PMID: 9727040 Cell type: Rat pancreatic acinar cells.
- HSP27_phosphorylated_phosphorylated_phosphorylated: level 1 if sa871 = 1; otherwise 0
   inputs: MAPKAP-K2_phosphorylated_phosphorylated_phosphorylated (activates)
   CCK1R_MAPKAP-K2_Hsp27 PMID: 9727040 Cell type: Rat pancreatic acinar cells.
- GRB2_CELL (sa882): level 1 if sa109 = 1; otherwise 0
   inputs: GRB2_CELL (sa109) (activates)
- BCL2L1_CELL: level 1 if csa75 = 1; otherwise 0
   inputs: BAD/BCL2L1_br_heterodimer_complex_Mitochondria (csa75) (activates)
   PMID: 10611223
- BAD_phosphorylated_phosphorylated_CELL (sa898): level 1 if csa75 = 1; otherwise 0
   inputs: BAD/BCL2L1_br_heterodimer_complex_Mitochondria (csa75) (activates)
   PMID: 10611223
- ITGB1_rna: level 1 if csa20 = 1; otherwise 0
   inputs: PI3K Class I_complex (activates)
   CCK2R_PI3K_Beta1-integrin PMID: 16547500 cell type: Panc1, ElasCCK2 mice Gastrin increases Beta1-integrin expression at mRNA and protein level.Possible pathway is via cSrc and PI3K. Beta1-integrin increase cell adhesion
- ITGB1: level 1 if sa906 = 1; otherwise 0
   inputs: ITGB1_rna (activates)
   CCK2R_PI3K_Beta1-integrin PMID: 16547500 cell type: Panc1, ElasCCK2 mice Gastrin increases Beta1-integrin expression at mRNA and protein level.Possible pathway is via cSrc and PI3K. Beta1-integrin increase cell adhesion
- Adhesion_phenotype: level 1 if sa907 = 1 or sa912 = 1; otherwise 0
   inputs: ITGB1 (activates), ITGAV (activates)
   CCK2R_PI3K_Beta1-integrin PMID: 16547500 cell type: Panc1, ElasCCK2 mice Gastrin increases Beta1-integrin expression at mRNA and protein level.Possible pathway is via cSrc and PI3K. Beta1-integrin increase cell adhesion CCK2R_PI3K_αv integrin PMID: 22110279 cell type: Panc1, ElasCCK2 mice
- ITGAV_rna: level 1 if csa20 = 1; otherwise 0
   inputs: PI3K Class I_complex (activates)
   CCK2R_PI3K_αv integrin PMID: 22110279 cell type: Panc1, ElasCCK2 mice
- ITGAV: level 1 if sa911 = 1; otherwise 0
   inputs: ITGAV_rna (activates)
   CCK2R_PI3K_αv integrin PMID: 22110279 cell type: Panc1, ElasCCK2 mice
- GAS-REBP1: level 1 if csa34 = 1; otherwise 0
   inputs: AP1 (FOS+JUN)_complex (activates)
   CCK2R_AP1_GAS-REBP1 PMID: 10409643 cell type: AGS-B gastrin activates human HDC promoter via binding of two nuclear proteins GAS-REBP1 (52Kda) and GAS-REBP2 (35KDa) to the GAS-RE1 and GAS-RE2 sequences in the HDC promoter respectively.
- GAS-REBP2: level 1 if csa34 = 1; otherwise 0
   inputs: AP1 (FOS+JUN)_complex (activates)
   CCK2R_AP1_GAS-REBP2 PMID: 10409643 cell type: AGS-B gastrin activates human HDC promoter via binding of two nuclear proteins GAS-REBP1 (52Kda) and GAS-REBP2 (35KDa) to the GAS-RE1 and GAS-RE2 sequences in the HDC promoter respectively.
- GAS-REBP3: level 1 if csa34 = 1; otherwise 0
   inputs: AP1 (FOS+JUN)_complex (activates)
   CCK2R_AP1_GAS-REBP3 PMID: 12372397 cell type: AGS-B Gastrin stimulates binding of GAS-REBP3 (110 Kda) to the GAS-RE3 sequences in human HDC promoter
- SAP1: level 1 if sa326 = 1; otherwise 0
   inputs: MAPK1/3_phosphorylated_phosphorylated_NUCLEUS (activates)
   CCK2R_MAPK_SAP1A PMID: 9950815 cell type: AR42J
- VMAT2: level 1 if sa422 = 1; otherwise 0
   inputs: VMAT2_rna (activates)
   CCK2R_SP1/CREB_VMAT2 PMID: 11459816 cell type: ECL-cells
- CLU_rna: level 1 if csa34 = 1; otherwise 0
   inputs: AP1 (FOS+JUN)_complex (activates)
   CCK2R_AP-1_Clu PMID: 21995960 cell type: AR42J and Rat (in vivo model)
- PAI1_rna: level 1 if sa326 = 1; otherwise 0
   inputs: MAPK1/3_phosphorylated_phosphorylated_NUCLEUS (activates)
   CCK2R_MAPK_PAI-1 PMID: 21193525 cell type: AGS-G Gastrin stimulates expression of PAI-1 through PKC and MAPK dependent pathway.
- IEX1_rna: level 1 if csa34 = 1; otherwise 0
   inputs: AP1 (FOS+JUN)_complex (activates)
   CCK2R_AP-1_IEX-1 PMID: 17704804 cell type: Colo320
- IEX1: level 1 if sa934 = 1; otherwise 0
   inputs: IEX1_rna (activates)
   CCK2R_AP-1_IEX-1 PMID: 17704804 cell type: Colo320
- CCK_sulfated_sulfated_sulfated: level 1 if csa39 = 1; otherwise 0
   inputs: CCK-CCK1R_complex (activates)
   CCK1R_recycling PMID: 9169450 Cell type: HeLa, CHO, COS-1 CCK is degraded in lysosomes, CCK1R is recycled to the surface, with an average time of 60 min.
- p46 SHC1: level 1 if sa107 = 1; otherwise 0
   inputs: SHC1 (activates)
   PMID: 11607835 PMID: 8760305
- SRC_br_@G_alpha_q_phosphorylated_phosphorylated_phosphorylated: level 1 if sa95 = 1 and sa904 = 1; otherwise 0
   inputs: SRC_br_@G_alpha_q_phosphorylated_phosphorylated (activates), CSK (activates)
   CCK2R_c-SRC PMID: 10400698 cell type: CHO CSK inactivates gastrin dependent c-SRC kinase activity.
- BIRC2_gene: level 1 if csa33 = 1; otherwise 0
   inputs: NFKB1/RELA heterodimer_complex (activates)
   PMID: 17704804
- BIRC3_gene: level 1 if csa33 = 1; otherwise 0
   inputs: NFKB1/RELA heterodimer_complex (activates)
   PMID: 17704804
- MAPK1/3: level 1 if sa326 = 1 and sa955 = 1; otherwise 0
   inputs: MAPK1/3_phosphorylated_phosphorylated_NUCLEUS (activates), MKP (activates)
   PMID: 18039929 PMID: 12184814
- uPA_rna: level 1 if sa227 = 1; otherwise 0
   inputs: p38MAPK_phosphorylated_phosphorylated (activates)
   CCK2R_p38MAPK_u-PA PMID: 17575684 cell type: Colo320 Gastrin-gastrin receptor signal transduction pathway can induce u-PA expression in human colon cancer cells via activating the phosphorylation of p38 kinase
- uPA: level 1 if sa960 = 1; otherwise 0
   inputs: uPA_rna (activates)
   CCK2R_p38MAPK_u-PA PMID: 17575684 cell type: Colo320
- TPC1/2: level 1 if sa611 = 1; otherwise 0
   inputs: NAADP_simple_molecule (activates)
   PMID: 19387438: NAADP stimulates NAADP receptors: two-pore channels (TCPs), with TPC1 and TPC3 being expressed on endosomes, and TPC2 on lysosomes.
- AKT1: level 1 if sa159 = 1; otherwise 0
   inputs: PI3,4,5-P3_simple_molecule (activates)
   12829245
- LYN: level 1 if sa34 = 1; otherwise 0
   inputs: Conventional_br_ PKC (activates)
   CCK1R_PKC_LYN PMID: 16713446 cell type: Rat pancreatic acinar cells
- YES1_phosphorylated: level 1 if sa38 = 1; otherwise 0
   inputs: PKC (activates)
   CCK1R_YES PMID: 22617836 cell type: Rat pancreatic acinar cells PMID: 14634819
- CD38_Lysosome: level 1 if sa775 = 1; otherwise 0
   inputs: CCK1R_CELL (sa775) (activates)
   CCK1R/CCK2R - CD38/ADP-ribosyl cyclase 1 AR42J and mice pancreatic acinar cells. PMID: 20870729: CD38 is identified as the probable ADP-ribosyl cyclase responsible for formation of NAADP from NADP, as CD38-/- pancreatic acinar cells from mice did not show NAADP synthesis in response to CCK. CCK1R - ADP ribosyl cyclase Rat pancreatic acinar cells. PMID: 12807891: cGMP does not activate ADP-ribosyl cyclase in other fractions than cytosol, so another mechanism must activate ADP ribosyl cyclase in endolysosomes. CCK-mediated mechanism of activation of CD38/ADP-ribosyl cyclase in endosome/lysosomes
- MAP2K5: level 1 if sa22 = 1; otherwise 0
   inputs: CCK2R_phosphorylated_phosphorylated_phosphorylated_phosphorylated_phosphorylated_phosphorylated_phosphorylated_phosphorylated_phosphorylated_phosphorylated_phosphorylated_phosphorylated_CELL (sa22) (activates)
- MAPK7_phosphorylated_phosphorylated_CELL: level 1 if sa987 = 1; otherwise 0
   inputs: MAP2K5 (activates)
   CCK2R_MEK5_ERK5 PMID: 12239223 cell type: RIE-cells
- MAPK7_phosphorylated_phosphorylated_NUCLEUS: level 1 if sa988 = 1; otherwise 0
   inputs: MAPK7_phosphorylated_phosphorylated_CELL (activates)
- Gastric mucosa_br_ differentiation_phenotype: level 1 if sa418 = 1 or sa420 = 1 or sa923 = 1 or sa424 = 1 or sa718 = 1 or sa992 = 1; otherwise 0
   inputs: TFF1_rna (activates), TFF2_rna (activates), VMAT2 (activates), CHGA_rna (activates), HDC_rna (activates), REG1A_rna (activates)
   PMID: 9834276
- REG1A_rna: level 1 if sa346 = 1 or sa347 = 1 or sa133 = 1; otherwise 0
   inputs: SP1_phosphorylated (activates), SP3 (activates), RHOA-GTP (activates)
   CCK2R_Sp1/Sp3_Reg1 PMID: 15109306 cell type: AGS-G Gastrin stimulates PKC dependent activation of Reg1 via Sp1 and Sp3 TF.However, PKC independent mechanism seems to be via RhoA but exact mechanism of the activation has not been reported. PMID: 17463184
- Migration_phenotype_CELL (sa993): level 1 if sa709 = 1 or sa703 = 1 or sa928 = 1; otherwise 0
   inputs: MMP9_rna (activates), MMP7_rna (activates), PAI1_rna (activates)
- FOXO1_phosphorylated_phosphorylated_phosphorylated: level 1 if csa21 = 1; otherwise 0
   inputs: AKT1-PIP3_complex_CELL (csa21) (activates)
   CCK2R_AKT_FOXO1 PMID: 15351698 cell type: AR42J
- FOXO3_phosphorylated_phosphorylated_phosphorylated: level 1 if csa21 = 1; otherwise 0
   inputs: AKT1-PIP3_complex_CELL (csa21) (activates)
   CCK2R_AKT_FOXO3 PMID: 15351698 cell type: AR42J
- Regeneration_br_hypoplasia_phenotype: level 1 if sa625 = 1; otherwise 0
   inputs: NO_simple_molecule (activates)
   PMID: 15504154
- CaMKIV_phosphorylated: level 1 if csa84 = 1 or sa1005 = 1; otherwise 0
   inputs: Ca_CaM_complex_CELL (csa84) (activates), CaMKK (activates)
   CCK1R_Ca2+_CaM_CaMKIV PMID: 10838169, 10535305 Cell type: Rat pancreatic acinar cells. Ca2+ influx is not fully required for CaMKIV activity
- NFAT1_phosphorylated: level 1 if sa1013 = 1; otherwise 0
   inputs: NFAT1_CELL (activates)
- NFAT1_CELL: level 1 if sa1012 = 1 and csa85 = 1; otherwise 0
   inputs: NFAT1_phosphorylated (activates), Ca_CaM_complex_CELL (csa85) (activates)
   CCK1R_Calcineurin_NFAT1 PMID: 17978097 Cell type: AR42J, pancreatic acinar cells. NFATc1-c3 are expressed in both pancreatic acinar cells and AR42J, NFATc4 is weakly expressed in isolated cells. CCK1R activation causes increased nuclear occupancy of NFAT, in a calcineurin-dependent manner.
- NFAT1_NUCLEUS: level 1 if sa1013 = 1; otherwise 0
   inputs: NFAT1_CELL (activates)
   CCK1R_Calcineurin_NFAT1 PMID: 17978097 Cell type: AR42J, pancreatic acinar cells. NFATc1-c3 are expressed in both pancreatic acinar cells and AR42J, NFATc4 is weakly expressed in isolated cells. CCK1R activation causes increased nuclear occupancy of NFAT, in a calcineurin-dependent manner.
- Pancreatic enzyme secretion_phenotype: level 1 if sa1007 = 1; otherwise 0
   inputs: CaMKIV_phosphorylated (activates)
   CCK1R_Ca2+_CaM_CaMKIV PMID: 10838169 Cell type: Rat pancreatic acinar cells. Ca2+ influx is not fully required for CaMKIV activity

This is Executable_file_for_cholocystokinin_model_BCC (SBML model, repository soli/trap-spaces-as-siphons).

Organism: Homo sapiens (part 4 of 4)